H2BC6 (Homo sapiens): relations recorded in Comparative Toxicogenomics Database

H2BC6 is affected by (-)-demecolcine [PMID 23649840]; 2,3,7,8-tetrachlorodibenzodioxine [PMID 17101203]; Copper [PMID 20971185]; Lactic Acid [PMID 30851411]; Licochalcone B [PMID 33647349]; N,N,N',N'-tetrakis(2-pyridylmethyl)ethylenediamine [PMID 19013360]; Resveratrol [PMID 17257620]; Vincristine [PMID 23649840]; acrylamide [PMID 32763439]; aflatoxin B1 [PMID 27153756, 30157460]; all-trans-retinoic acid [PMID 7501971, 17185360, 17428788, 17761849, 17851529, 21934132 and 3 more]; amiodarone [PMID 19774075]; benzo[a]pyrene [PMID 27901495]; benzo[a]pyrene diol epoxide I [PMID 20382639]; berberine [PMID 27311644]; bisphenol A [PMID 29275510, 31715268]; butanal [PMID 30002397]; cisplatin [PMID 27392435]; copper(II) sulfate [PMID 19549813, 20599845]; coumestrol [PMID 19167446]; crocidolite asbestos [PMID 25351596]; cyclosporin A [PMID 27989131]; dimethyl sulfoxide [PMID 24834073]; disodium selenite [PMID 18175754]; doxorubicin [PMID 29803840].
H2BC6 is affected by formaldehyde [PMID 23649840]; heptanal [PMID 30002397]; hexanal [PMID 30002397]; isotretinoin [PMID 20436886]; menadione [PMID 20044591]; nonanal [PMID 30002397]; octanal [PMID 30002397]; paracetamol [PMID 29067470]; pentanal [PMID 30002397]; propanal [PMID 26079696, 30002397]; silicon dioxide [PMID 23806026, 25351596]; urethane [PMID 28818685].